Possible Homo sapiens genes, matched automatically to the figure's text: IRF3, ATM, ATR, CGAS
Possible Mus musculus genes, matched automatically to the figure's text: Irf3, Atm, Atr, Cgas

Caption: The interaction between DNA damage with immune responses. The activated STING pathway leads to upregulation of type I IFNs, which enhances the cross‐presentation of dendritic cells (DCs) and T‐cell activation. Unrepaired DNA damage may generate tumor neoantigens and thereby improving tumor recognition by T cells. However, DNA damage or DDR deficiencies have also been shown to upregulate PD‐L1 expression. cGAS, cyclic GMP–AMP synthase; DDR, DNA damage response; DC, dendritic cell; DSB, double‐strand break; ER, endoplasmic reticulum; IRF3, interferon regulatory factor 3, IFN, interferon; NF‐κB, nuclear factor kappa‐B; STING, stimulator of interferon genes; TBK1, TANK‐binding kinase 1. Figure was created with bioRender
Paper: Targeting DNA repair pathway in cancer: Mechanisms and clinical application. Manni Wang, et al. MedComm (2020). 2021 Dec;2(4):654-691. PMC8706759, F3
Pathway figure: Targeting DNA repair pathway in cancer: Mechanisms and clinical application
